# Ethyl 3-(N-butylacetamido)propionate
KEGG compound C18830
Also called: Ethyl butylacetylaminopropionate

[Properties]
Formula: C11H21NO3
Exact mass: 215.1521
Mol weight: 215.29

[Classification]
Pesticides > Pesticides > Others > Insect repellents

[Comment]
Same as: D11818

[Cross-references]
CAS: 52304-36-6
PubChem: 124489504
